Regulator: TOB2 (transducer of ERBB2, 2)
Species: Homo sapiens
Database: CollecTRI2
Regulator class: transcription cofactor
Content: signed links from curated resources and from text mining of abstracts (ExTRI2); counts in brackets are statements of an increase or a decrease

Activated targets (1):
- CCND1 (cyclin D1): ExTRI2; PMID 21242960

Repressed targets (6):
- TNFSF11 (TNF superfamily member 11): ExTRI2 (0 up, 2 down); PMID 18358842
- BMPR1A (bone morphogenetic protein receptor type 1A): ExTRI2; PMID 23071089
- MIR543 (microRNA 543): ExTRI2; PMID 29851072
- SP7 (Sp7 transcription factor): ExTRI2 (0 up, 2 down); PMID 23564456, 27873073
- PPARG (peroxisome proliferator activated receptor gamma): ExTRI2 (0 up, 4 down); PMID 23071089
- ID3 (inhibitor of DNA binding 3): ExTRI2 (0 up, 2 down); PMID 25951976
